Pathway figure: Roles of miR-30c family members in drug resistance
Paper: Role of MicroRNA-30c in cancer progression. Wenyan Han, et al. J Cancer. 2020;11(9):2593-2601. PMC7066027, F5
Text mining of the figure suggests these Homo sapiens genes: EGFR, TWF1, YWHAZ

Caption: The roles of miR-30c family members in drug resistance. Note: miR-30c promotes the paclitaxel- and doxorubicin-resistance by blocking the TWF1-IL-11 pathway.Meanwhile,YWHAZ (Tyrosine 3-Monooxygenase/Tryptophan 5-Monooxygenase Activation Protein Zeta) was down-regulated by the specific binding with miR-30c, followed bythe activation of MAPK pathway andthe enhanced doxorubicin-resistance. In addition, miR-30c facilitates the tamoxifen resistance through the reduction of EGFR expression.
